EC 1.13.11.52: indoleamine 2,3-dioxygenase (BRENDA) (part 11 of 19)
Reaction: D-tryptophan + O2 = N-formyl-D-kynurenine
Source tissue in Homo sapiens: dendritic cell (expressed in antigen-presenting dendritic cells where tryptophan catabolism drives immune tolerance) [Metz 2007]; intestine (intestinal biopsies from patients with coeliac disease show an increased expression of indoleamine 2,3-dioxygenase) [Torres 2007]; T-24 cell [Werner 2007]; liver (upregulation of IDO in the livers of patients with chronic hepatitis C) [Larrea 2007]; myeloid leukemia cell [Corm 2009, Curti 2009]; mesenchymal stem cell [Curti 2009, Tattevin 2010]; regulatory dendritic cell [Curti 2009]; ovary cancer cell line [Qian 2009]; foreskin fibroblast cell line [Spekker 2009]; gastrointestinal tract [Cherayil 2009]; kidney [Cherayil 2009, Schefold 2009, Gonzalez Esquivel 2017]; testis [Cherayil 2009]; serum [Becerra 2009]; plasmacytoid dendritic cell [Chen 2008]; adult T-cell lymphoma cell [Hoshi 2009]; esophageal squamous cell carcinoma cell [Liu 2009]; A-431 cell [Matsuno 2010]; culture condition:CD8+ cell [Soerensen 2011]; dendritic cell (mature, but not immature dendritic cells metabolize tryptophan) [Juergens 2010]; dendritic cell [Di Pucchio 2010, Samikkannu 2010, Orabona 2011]; macrophage [Di Pucchio 2010, Gonzalez Esquivel 2017]; colon [Matteoli 2010]; culture condition:CD103+ cell [Matteoli 2010]; duodenum [Matteoli 2010]; ileum (IDO is highly expressed throughout the intestine with a marked presence in the jejunum and ileum both at the RNA and protein level) [Matteoli 2010]; intestine (IDO is highly expressed throughout the intestine with a marked presence in the jejunum and ileum both at the RNA and protein level) [Matteoli 2010]; jejunum (IDO is highly expressed throughout the intestine with a marked presence in the jejunum and ileum both at the RNA and protein level) [Matteoli 2010]; IDO is not detected in CD103- gut dendritic cells and in spleen [Matteoli 2010]; HLE-B3 cell [Mailankot 2010]; lens epithelium [Mailankot 2010]; CNE-2 cell [Jiang 2010]; nasopharyngeal carcinoma cell [Jiang 2010]; HEK-293 cell [Yu 2010, Huang 2011]; blood plasma [Tattevin 2010]; lymphocyte [Tattevin 2010, Eleftheriadis 2012, Eleftheriadis 2015]; monocyte (monocytes are a major source of active IDO in normal peripheral blood) [Tattevin 2010]; glioblastoma multiforme cell [Avril 2010]; Hep-G2 cell [Mao 2011]; endothelial cell [Mouratidis 2010]; saphenous vein [Mouratidis 2010]; IDO is found ubiquitously in all tissues [Capece 2010]; brain (IDO-1 is associated with senile plaques in Alzheimer's disease brains and is specifically localized in conjunction with neurofibrillary tangles) [Bonda 2010]
Source tissue in Homo sapiens: brain (IDO2) [Fatokun 2013]; kidney (IDO2) [Fatokun 2013]; liver (IDO2) [Fatokun 2013]; IDO1 expression is found in most tissues and is regulated by immunological signals, including interferon-gamma, lipopolysaccharide and tumor necrosis factor [Fatokun 2013]; brain (Alzheimer's disease brain) [Wu 2013]; brain cortex [Wu 2013]; cerebellum [Wu 2013]; hippocampus (expression of TDO mRNA is significantly increased in the hippocampus of Alzheimer's disease patient brain. TDO co-localizes with quinolinic acid, neurofibrillary tangles-tau and amyloid deposits in the hippocampus of Alzheimer's disease patient brain) [Wu 2013]; quantitative real-time RT PCR enzyme expression analysis in brain sectiions [Wu 2013]; HeLa cell [Cheng 2014, Markwalder 2017, Williams 2018, Kong 2020, Dolsak 2021]; indoleamine 2,3-dioxygenase is expressed in antigen-presenting cells and exerts immunosuppressive effects on CD4+ T cells through the inhibition of aerobic glycolysis or through downregulation of key enzymes that directly or indirectly promote fatty acid synthesis, a prerequisite for CD4+ T-cell proliferation and differentiation into effector cell lineages [Eleftheriadis 2015]; culture condition:CD4+ cell [Eleftheriadis 2016]; indoleamine 2,3-dioxygenase (IDO) is expressed in antigen-presenting cells [Eleftheriadis 2016]; brain (expression on brain occurs in different cells as macrophages, microglia, neurons and astrocytes) [Gonzalez Esquivel 2017]; large intestine [Gonzalez Esquivel 2017]; liver (low level expression) [Gonzalez Esquivel 2017]; in human tumors IDO-2 is expressed, but it is produced in a functionally inactive form [Gonzalez Esquivel 2017]; neuron [Gonzalez Esquivel 2017]; small intestine [Gonzalez Esquivel 2017]; spleen [Gonzalez Esquivel 2017]; stomach [Gonzalez Esquivel 2017]; testis (low level expression) [Gonzalez Esquivel 2017]; thyroid (low level expression) [Gonzalez Esquivel 2017]; THP-1 cell [Yamamoto 2014, Bando 2018]; EFO-21 cell [Klar 2020]; SKOV-3 cell [Klar 2020, Sari 2019]; BT-549 cell [Sari 2019]; lung (endothelial cell expression in lung) [Dolsak 2021]; MDA-MB-231 cell [Dolsak 2021]; placenta (endothelial cell expression in placenta) [Dolsak 2021]
Variants in Homo sapiens: site-directed mutagenesis using the expression plasmid pQE9-IDO, to incorporate a stop codon at Lys389. This produces a C-terminally truncated protein, which lacks a mobile region. The Lys389 mutant retains enzymic activity [Littlejohn 2002]; D274A (mutant without enzyme activity, may be distal ligand or essential in maintaining the conformation of the heme pocket) [Littlejohn 2003]; H16A (does not act as proximal ligand) [Littlejohn 2003]; H303A (does not act as proximal ligand) [Littlejohn 2003]; H346A (mutant without enzyme activity, His346 is essential for heme binding) [Littlejohn 2003]; K352A (mutant with diminished heme binding ability) [Littlejohn 2003]; V109A (mutant maintained heme binding ability) [Littlejohn 2003]; medicine (IDO expression as a T-cell inhibitory effector pathway in professional antigen-presenting cells) [Meisel 2004]; H303A (Fe3+/Fe2+ reduction potential of H303A variant is about 70 mV lower than that of recombinant wild-type enzyme, leading to a destabilization of the ferrous-oxy complex) [Papadopoulou 2005]; F226A (drastically reduced the dioxygenase activity) [Sugimoto 2006]; F227A (drastically reduced the dioxygenase activity) [Sugimoto 2006]; R231A (drastically reduced the dioxygenase activity) [Sugimoto 2006]; S263A (activity is reduced to 15%) [Sugimoto 2006]; S167H (the ferrous-oxy complex is dramatically destabilized in this variant) [Chauhan 2008]; S167H (active site, mimic tryptophan 2,3-oxigenase) [Rafice 2009]; H76A (active site, tryptophan binding) [Fukumura 2009]; Y42F (active site, tryptophan binding) [Fukumura 2009]; A4T (variant observed in Homo sapiens) [Arefayene 2009]; in a 9 bp-deletion variant (observed in Homo sapiens) 4 amino acid residues (199-202: ALLE) are replaced by D [Arefayene 2009]; variant L197I observed in Homo sapiens [Arefayene 2009]; R77H (variant observed in Homo sapiens) [Arefayene 2009]; R77K (variant not observed in Homo sapiens, used as control) [Arefayene 2009]; T342A (site-directed mutagenesis, the mutation only slightly perturbs the global structural properties of the enzyme, but it totally abolishes the substrate stereoselectivity, substrate-free spectrum) [Capece 2011]; generation of a IDO2 construct encoding an N-terminal truncated version of the predicted protein sequence consisting of residues 14-420 [Pantouris 2014]; R231L (site-directed mutagenesis, altered structure compared to wild-type, inactive mutant) [Alvarez 2016]; T379A (site-directed mutagenesis, altered structure compared to wild-type revealing a weaker A379-Trp interaction and altered active site conformation, overview. The T379A mutation results in a 25fold reduction in the activity toward L-Trp, as evidenced by the 5fold reduction in kcat, compared to the wild-type enzyme) [Alvarez 2016]
Variants in Homo sapiens: A264G (site-directed mutagenesis, mutation of a loop residues that connects the hIDO domains) [Nienhaus 2017]; G261A (site-directed mutagenesis, mutation of a loop residues that connects the hIDO domains) [Nienhaus 2017]; G261V (site-directed mutagenesis, mutation of a loop residues that connects the hIDO domains) [Nienhaus 2017]; R213E (site-directed mutagenesis, mutation of an active site residue) [Nienhaus 2017]; R231A (site-directed mutagenesis, mutation of an active site residue involved in substrate binding) [Nienhaus 2017]; S167H (site-directed mutagenesis, mutation of an active site residue) [Nienhaus 2017]; S167L (site-directed mutagenesis, mutation of an active site residue) [Nienhaus 2017]; S263A (site-directed mutagenesis, mutation of a loop residues that connects the hIDO domains) [Nienhaus 2017]; T379A (site-directed mutagenesis, mutation of an active site residue involved in substrate binding. In the T379A variant, Arg231 may be able to capture L-Trp close to the heme, but the active site cannot be closedwithout Thr379) [Nienhaus 2017]; C129A (site-directed mutagenesis, the mutant shows activity similar to the wild-type enzyme) [Tomek 2017]; S167A (site-directed mutagenesis, the mutant shows 3.6fold reduced activity compared to the wild-type enzyme, the mutant shows altered sensitivity to inhibitors compared to the wild-type enzyme) [Tomek 2017]; F185A (mutation eliminates activity of the enzyme) [Kwon 2019]; P182A (mutation eliminates activity of the enzyme) [Kwon 2019]; P182A/F185A (mutation eliminates activity of the enzyme) [Kwon 2019]; P314A (mutation increases IC50 for kushenol E) [Kwon 2019]
Subunits in Homo sapiens: x * 45000-50000, SDS-PAGE [Austin 2009]; x * 45000, calculated from sequence [King 2007]; monomer [Macchiarulo 2009, Kumar 2008a]; monomer (about 45000 Da) [Rafice 2009]; tetramer [Rafice 2009, Gonzalez Esquivel 2017]; monomer (1 * 45000) [Nakashima 2008, Nickel 2009]; tetramer (gel filtration) [Fukumura 2009]; monomer (1 * 42000-45000) [Orabona 2011]; monomer (x-ray crystallography) [Capece 2010]; monomer (x * 47000, about, IDO2, SDS-PAGE) [Fatokun 2013]; x * 45000 [Eleftheriadis 2012]; conformational dynamics in three-dimensional structure of hIDO, and structure-function analysis, modeling using structures PDB IDs 2D0T, 2NW8, and 2X67, overview. Flexible active site loop in human indoleamine 2,3-dioxygenase [Alvarez 2016]; stucture-function analysis by spectrocopic methods, overview [Nienhaus 2017]; x * 40000, recombinant enzyme, SDS-PAGE [Tomek 2017]
Molecular weight in Homo sapiens: 45440 Da (ESI mass spectrometry) [Littlejohn 2000]; 46980 Da (ESI mass spectrometry) [Littlejohn 2000]; 45000 Da (SDS-PAGE) [Takikawa 2001, Littlejohn 2003, Sedlmayr 2002]; sequence of the human TDO2 gene, presence of a glucocorticoid response-like element composed of a GTT repeat and an intronic CCCCT repeat [Comings 1995]; primary structure deduced from sequence of cDNA [Tone 1990]; 43000 Da (gel filtration, lung) [Yasui 1986]; 320000 Da (gel filtration, liver) [Yasui 1986]; 45000 Da (x * 45000, calculated from sequence) [King 2007]; 190000 Da (about 190000 Da in eukaryotes) [Rafice 2009]; 45000 Da (1 * 45000) [Nakashima 2008, Nickel 2009]; 42000 Da (SDS-PAGE) [Mailankot 2010]; 43000 Da (SDS-PAGE) [Jiang 2010]; 47000 Da (x * 47000, about, IDO2, SDS-PAGE) [Fatokun 2013]; 45000 Da (x * 45000) [Eleftheriadis 2012]
pH optimum in Homo sapiens: 6.5 [Kudo 2000, Austin 2009, Pantouris 2014]; 6.5 (L-tryptophan) [Kudo 2000]; 6.6-6.8 (in 50 mM phosphate buffer) [Southan 1996]; 7 (assay at) [Capece 2011, Meininger 2011, Kolawole 2015]; 6.5 (assay at) [Huang 2011, Tomek 2017, Yuasa 2015, Yamamoto 2014]; 7.4 (assay at) [Freewan 2013, Alvarez 2016]; 7.5 [Pantouris 2014]; 8 (assay at) [Booth 2015, Wu 2015]
pH range in Homo sapiens: 5-7.5 (pH 5.0: about 50% of maximal activity, pH 7.5: about 65% of maximal activity) [Austin 2009]
Temperature optimum in Homo sapiens: 25 °C (assay at) [Capece 2011, Kolawole 2015, Alvarez 2016, Booth 2015]; 22 °C (assay at room temperature) [Meininger 2011]; 37 °C (assay at) [Huang 2011, Freewan 2013, Yuasa 2015, Wu 2015, Yamamoto 2014, Costabile 2017]; 25 °C [Pantouris 2014]
pI in Homo sapiens: 7.09 (isoelectric focusing) [Littlejohn 2000]
Thermal stability in Homo sapiens: -20 °C (losing 70% activity after 24 h, addition of 5 mg/ml BSA maintaines 80% activity after 5 days) [Southan 1996]; 4 °C (maintaines 70% activity with addition of 2 mg/ml catalase for 4 days) [Southan 1996]
Stability in Homo sapiens: the enzyme is unstable in the presence of reductants and oxygen and heme-binding ligands increase its stability [Roehrig 2019]
Storage in Homo sapiens: -20°C, losing 70% activity after 24 h, addition of 5 mg/ml bovine serum albumin maintains 80% activity after 5 days [Southan 1996]
Crystal structure in Homo sapiens: sitting-drop vapour-diffusion method. Crystals belong to the orthorhombic space group P2(1)2(1)2, with unit-cell parameters a = 86.1, b = 98.0, c = 131.0 A. 2.3 A resolution [Oda 2006]; hanging-drop vapour-diffusion method, crystal structure of the enzyme complexed with the ligand inhibitor 4-phenylimidazole and cyanide and cyanide at resolutions of 2.3 and 3.4 A respectively [Sugimoto 2006]

References:
[Littlejohn 2000] Littlejohn, T.K.; Takikawa, O.; Skylas, D.; Jamie, J.F.; Walker, M.J.; Truscott, R.J.W. Expression and purification of recombinant human indoleamine 2,3-dioxygenase (2000), Protein Expr. Purif., 19, 22-29.
[Takikawa 2001] Takikawa, O.; Littlejohn, T.K.; Truscott, R.J.W. Indoleamine 2,3-dioxygenase in the human lens, the first enzyme in the synthesis of UV filters (2001), Exp. Eye Res., 72, 271-277.
[Kudo 2000] Kudo, Y.; Boyd, C.A.R. Human placental indoleamine 2,3-dioxygenase: cellular localization and characterization of an enzyme preventing fetal rejection (2000), Biochim. Biophys. Acta, 1500, 119-124.
[Comings 1995] Comings, D.E.; Muhleman, D.; Dietz, G.; Sherman, M.; Forest, G.L. Sequence of human tryptophan 2,3-dioxygenase (TDO2): presence of a glucocorticoid response-like element composed of a GTT repeat and an intronic CCCCT repeat (1995), Genomics, 29, 390-396.
[Tone 1990] Tone, S.; Takikawa, O.; Habara-Ohkubo, A.; Kadoxa, A.; Yoshida, R.; Kido, R. Primary structure of human indoleamine 2,3-dioxygenase deduced from the nucleotide sequence of its cDNA (1990), Nucleic Acids Res., 18, 367.
[Littlejohn 2002] Littlejohn, T.K.; Takikawa, O.; Jamie, J.F.; Walker, M.J.; Truscott, R.J.W. Production of truncated enzymically active human indoleamine 2,3-dioxygenase using site-directed mutagenesis (2002), Int. Congr. Ser., 1233, 157-160.
[Littlejohn 2003] Littlejohn, T.K.; Takikawa, O.; Truscott, R.J.W.; Walker, M.J. Asp274 and His346 are essential for heme binding and catalytic function of human indolamine 2,3-dioxygenase (2003), J. Biol. Chem., 278, 29525-29531.
[Meisel 2004] Meisel, R.; Zibert, A.; Laryea, M.; Gobel, U.; Daubener, W.; Dilloo, D. Human bone marrow stromal cells inhibit allogeneic T-cell responses by indoleamine 2,3-dioxygenase-mediated tryptophan degradation (2004), Blood, 103, 4619-4621.
[Southan 1996] Southan, M.D.; Truscott, R.J.W.; Jamie, J.F.; Pelosi, L.; Walker, M.J.; Maeda, H.; Iwamoto, Y.; Tone, S. Structural requirements of the competitive binding site of recombinant human indoleamine 2,3-dioxygenase (1996), Med. Chem. Res., 6, 343-352.
[Sedlmayr 2002] Sedlmayr, P.; Blaschitz, A.; Wintersteiger, R.; Semlitsch, M.; Hammer, A.; MacKenzie, C.R.; Walcher, W.; Reich, O.; Takikawa, O.; Dohr, G. Localization of indoleamine 2,3-dioxygenase in human female reproductive organs and the placenta (2002), Mol. Hum. Reprod., 8, 385-391.
[Yasui 1986] Yasui, H.; Takai, K.; Yoshida, R.; Hayaishi, O. Interferon enhances tryptophan metabolism by inducing pulmonary indoleamine 2,3-dioxygenase: its possible occurrence in cancer patients (1986), Proc. Natl. Acad. Sci. USA, 83, 6622-6626.
[Oda 2006] Oda, S.; Sugimoto, H.; Yoshida, T.; Shiro, Y. Crystallization and preliminary crystallographic studies of human indoleamine 2,3-dioxygenase (2006), Acta Crystallogr. Sect. F, 62, 221-223.
[Papadopoulou 2005] Papadopoulou, N.D.; Mewies, M.; McLean, K.J.; Seward, H.E.; Svistunenko, D.A.; Munro, A.W.; Raven, E.L. Redox and spectroscopic properties of human indoleamine 2,3-dioxygenase and a His303Ala variant: implications for catalysis (2005), Biochemistry, 44, 14318-14328.
[Sugimoto 2006] Sugimoto, H.; Oda, S.; Otsuki, T.; Hino, T.; Yoshida, T.; Shiro, Y. Crystal structure of human indoleamine 2,3-dioxygenase: catalytic mechanism of O2 incorporation by a heme-containing dioxygenase (2006), Proc. Natl. Acad. Sci. USA, 103, 2611-2616.
[Austin 2009] Austin, C.J.; Astelbauer, F.; Kosim-Satyaputra, P.; Ball, H.J.; Willows, R.D.; Jamie, J.F.; Hunt, N.H. Mouse and human indoleamine 2,3-dioxygenase display some distinct biochemical and structural properties (2009), Amino Acids, 36, 99-106.
[Chauhan 2008] Chauhan, N.; Basran, J.; Efimov, I.; Svistunenko, D.A.; Seward, H.E.; Moody, P.C.; Raven, E.L. The role of serine 167 in human indoleamine 2,3-dioxygenase: a comparison with tryptophan 2,3-dioxygenase (2008), Biochemistry, 47, 4761-4769.
[Metz 2007] Metz, R.; Duhadaway, J.B.; Kamasani, U.; Laury-Kleintop, L.; Muller, A.J.; Prendergast, G.C. Novel tryptophan catabolic enzyme IDO2 is the preferred biochemical target of the antitumor indoleamine 2,3-dioxygenase inhibitory compound D-1-methyl-tryptophan (2007), Cancer Res., 67, 7082-7087.
[Torres 2007] Torres, M.I.; Lopez-Casado, M.A.; Lorite, P.; Rios, A. Tryptophan metabolism and indoleamine 2,3-dioxygenase expression in coeliac disease (2007), Clin. Exp. Immunol., 148, 419-424.
[Werner 2007] Werner, E.R.; Werner-Felmayer, G. Substrate and cofactor requirements of indoleamine 2,3-dioxygenase in interferon-gamma-treated cells: utilization of oxygen rather than superoxide (2007), Curr. Drug Metab., 8, 201-203.
[King 2007] King, N.J.; Thomas, S.R. Molecules in focus: indoleamine 2,3-dioxygenase (2007), Int. J. Biochem. Cell Biol., 39, 2167-2172.
[Larrea 2007] Larrea, E.; Riezu-Boj, J.I.; Gil-Guerrero, L.; Casares, N.; Aldabe, R.; Sarobe, P.; Civeira, M.P.; Heeney, J.L.; Rollier, C.; Verstrepen, B.; Wakita, T.; Borras-Cuesta, F.; Lasarte, J.J.; Prieto, J. Upregulation of indoleamine 2,3-dioxygenase in hepatitis C virus infection (2007), J. Virol., 81, 3662-3666.
[Corm 2009] Corm, S.; Berthon, C.; Imbenotte, M.; Biggio, V.; Lhermitte, M.; Dupont, C.; Briche, I.; Quesnel, B. Indoleamine 2,3-dioxygenase activity of acute myeloid leukemia cells can be measured from patients sera by HPLC and is inducible by IFN-gamma (2009), Leuk. Res., 33, 490-494.
[Macchiarulo 2009] Macchiarulo, A.; Camaioni, E.; Nuti, R.; Pellicciari, R. Highlights at the gate of tryptophan catabolism: a review on the mechanisms of activation and regulation of indoleamine 2,3-dioxygenase (IDO), a novel target in cancer disease (2009), Amino Acids, 37, 219-229.
[Rafice 2009] Rafice, S.A.; Chauhan, N.; Efimov, I.; Basran, J.; Raven, E.L. Oxidation of L-tryptophan in biology: a comparison between tryptophan 2,3-dioxygenase and indoleamine 2,3-dioxygenase (2009), Biochem. Soc. Trans., 37, 408-412.
[Nakashima 2008] Nakashima, H.; Uto, Y.; Nakata, E.; Nagasawa, H.; Ikkyu, K.; Hiraoka, N.; Nakashima, K.; Sasaki, Y.; Sugimoto, H.; Shiro, Y.; Hashimoto, T.; Okamoto, Y.; Asakawa, Y.; Hori, H. Synthesis and biological activity of 1-methyl-tryptophan-tirapazamine hybrids as hypoxia-targeting indoleamine 2,3-dioxygenase inhibitors (2008), Bioorg. Med. Chem., 16, 8661-8669.
[Curti 2009] Curti, A.; Trabanelli, S.; Salvestrini, V.; Baccarani, M.; Lemoli, R.M. The role of indoleamine 2,3-dioxygenase in the induction of immune tolerance: focus on hematology (2009), Blood, 113, 2394-2401.
[Qian 2009] Qian, F.; Villella, J.; Wallace, P.K.; Mhawech-Fauceglia, P.; Tario, J.D.; Andrews, C.; Matsuzaki, J.; Valmori, D.; Ayyoub, M.; Frederick, P.J.; Beck, A.; Liao, J.; Cheney, R.; Moysich, K.; Lele, S.; Shrikant, P.; Old, L.J.; Odunsi, K. Efficacy of levo-1-methyl tryptophan and dextro-1-methyl tryptophan in reversing indoleamine-2,3-dioxygenase-mediated arrest of T-cell proliferation in human epithelial ovarian cancer (2009), Cancer Res., 69, 5498-5504.
[Spekker 2009] Spekker, K.; Czesla, M.; Ince, V.; Heseler, K.; Schmidt, S.K.; Schares, G.; Daeubener, W. Indoleamine 2,3-dioxygenase is involved in defense against Neospora caninum in human and bovine cells (2009), Infect. Immun., 77, 4496-4501.
[Cherayil 2009] Cherayil, B.J. Indoleamine 2,3-dioxygenase in intestinal immunity and inflammation (2009), Inflamm. Bowel Dis., 15, 1391-1396.
[Fukumura 2009] Fukumura, E.; Sugimoto, H.; Misumi, Y.; Ogura, T.; Shiro, Y. Cooperative binding of L-trp to human tryptophan 2,3-dioxygenase: resonance Raman spectroscopic analysis (2009), J. Biochem., 145, 505-515.
[Nickel 2009] Nickel, E.; Nienhaus, K.; Lu, C.; Yeh, S.R.; Nienhaus, G.U. Ligand and substrate migration in human indoleamine 2,3-dioxygenase (2009), J. Biol. Chem., 284, 31548-31554.
[Becerra 2009] Becerra, A.; Warke, R.V.; Xhaja, K.; Evans, B.; Evans, J.; Martin, K.; de Bosch, N.; Rothman, A.L.; Bosch, I. Increased activity of indoleamine 2,3-dioxygenase in serum from acutely infected dengue patients linked to gamma interferon antiviral function (2009), J. Gen. Virol., 90, 810-817.
[Chen 2008] Chen, W.; Liang, X.; Peterson, A.J.; Munn, D.H.; Blazar, B.R. The indoleamine 2,3-dioxygenase pathway is essential for human plasmacytoid dendritic cell-induced adaptive T regulatory cell generation (2008), J. Immunol., 181, 5396-5404.
[Kumar 2008a] Kumar, S.; Malachowski, W.P.; DuHadaway, J.B.; LaLonde, J.M.; Carroll, P.J.; Jaller, D.; Metz, R.; Prendergast, G.C.; Muller, A.J. Indoleamine 2,3-dioxygenase is the anticancer target for a novel series of potent naphthoquinone-based inhibitors (2008), J. Med. Chem., 51, 1706-1718.
[Hoshi 2009] Hoshi, M.; Ito, H.; Fujigaki, H.; Takemura, M.; Takahashi, T.; Tomita, E.; Ohyama, M.; Tanaka, R.; Saito, K.; Seishima, M. Indoleamine 2,3-dioxygenase is highly expressed in human adult T-cell leukemia/lymphoma and chemotherapy changes tryptophan catabolism in serum and reduced activity (2009), Leuk. Res., 33, 39-45.
[Schefold 2009] Schefold, J.C.; Zeden, J.P.; Fotopoulou, C.; von Haehling, S.; Pschowski, R.; Hasper, D.; Volk, H.D.; Schuett, C.; Reinke, P. Increased indoleamine 2,3-dioxygenase (IDO) activity and elevated serum levels of tryptophan catabolites in patients with chronic kidney disease: a possible link between chronic inflammation and uraemic symptoms (2009), Nephrol. Dial. Transplant., 24, 1901-1908.
[Arefayene 2009] Arefayene, M.; Philips, S.; Cao, D.; Mamidipalli, S.; Desta, Z.; Flockhart, D.A.; Wilkes, D.S.; Skaar, T.C. Identification of genetic variants in the human indoleamine 2,3-dioxygenase (IDO1) gene, which have altered enzyme activity (2009), Pharmacogenet. Genomics, 19, 464-476.
[Liu 2009] Liu, J.; Lu, G.; Tang, F.; Liu, Y.; Cui, G. Localization of indoleamine 2,3-dioxygenase in human esophageal squamous cell carcinomas (2009), Virchows Arch., 455, 441-448.
[Matsuno 2010] Matsuno, K.; Takai, K.; Isaka, Y.; Unno, Y.; Sato, M.; Takikawa, O.; Asai, A. S-benzylisothiourea derivatives as small-molecule inhibitors of indoleamine-2,3-dioxygenase (2010), Bioorg. Med. Chem. Lett., 20, 5126-5129.
[Soerensen 2011] Soerensen, R.B.; Hadrup, S.R.; Svane, I.M.; Hjortso, M.C.; Thor Straten, P.; Andersen, M.H. Indoleamine 2,3-dioxygenase specific, cytotoxic T cells as immune regulators (2011), Blood, 117, 2200-2210.
[Juergens 2010] Juergens, B.; Fuchs, D.; Reichenbach, J.; Heitger, A. Intact indoleamine 2,3-dioxygenase activity in human chronic granulomatous disease (2010), Clin. Immunol., 137, 1-4.
[Di Pucchio 2010] Di Pucchio, T.; Danese, S.; De Cristofaro, R.; Rutella, S. Inhibitors of indoleamine 2,3-dioxygenase: a review of novel patented lead compounds (2010), Expert Opin. Ther. Pat., 20, 229-250.
[Matteoli 2010] Matteoli, G.; Mazzini, E.; Iliev, I.D.; Mileti, E.; Fallarino, F.; Puccetti, P.; Chieppa, M.; Rescigno, M. Gut CD103+ dendritic cells express indoleamine 2,3-dioxygenase which influences T regulatory/T effector cell balance and oral tolerance induction (2010), Gut, 59, 595-604.
[Mailankot 2010] Mailankot, M.; Nagaraj, R.H. Induction of indoleamine 2,3-dioxygenase by interferon-gamma in human lens epithelial cells: apoptosis through the formation of 3-hydroxykynurenine (2010), Int. J. Biochem. Cell Biol., 42, 1446-1454.
[Jiang 2010] Jiang, G.M.; He, Y.W.; Fang, R.; Zhang, G.; Zeng, J.; Yi, Y.M.; Zhang, S.; Bu, X.Z.; Cai, S.H.; Du, J. Sodium butyrate down-regulation of indoleamine 2, 3-dioxygenase at the transcriptional and post-transcriptional levels (2010), Int. J. Biochem. Cell Biol., 42, 1840-1846.
[Yu 2010] Yu, C.J.; Zheng, M.F.; Kuang, C.X.; Huang, W.D.; Yang, Q. Oren-gedoku-to and its constituents with therapeutic potential in Alzheimers disease inhibit indoleamine 2, 3-dioxygenase activity in vitro (2010), J. Alzheimers Dis., 22, 257-266.
[Tattevin 2010] Tattevin, P.; Monnier, D.; Tribut, O.; Dulong, J.; Bescher, N.; Mourcin, F.; Uhel, F.; Le Tulzo, Y.; Tarte, K. Enhanced indoleamine 2,3-dioxygenase activity in patients with severe sepsis and septic shock (2010), J. Infect. Dis., 201, 956-966.
[Avril 2010] Avril, T.; Saikali, S.; Vauleon, E.; Jary, A.; Hamlat, A.; De Tayrac, M.; Mosser, J.; Quillien, V. Distinct effects of human glioblastoma immunoregulatory molecules programmed cell death ligand-1 (PDL-1) and indoleamine 2,3-dioxygenase (IDO) on tumour-specific T cell functions (2010), J. Neuroimmunol., 225, 22-33.
[Samikkannu 2010] Samikkannu, T.; Rao, K.V.; Gandhi, N.; Saxena, S.K.; Nair, M.P. Human immunodeficiency virus type 1 clade B and C Tat differentially induce indoleamine 2,3-dioxygenase and serotonin in immature dendritic cells: Implications for neuroAIDS (2010), J. NeuroVirol., 16, 255-263.
[Mao 2011] Mao, R.; Zhang, J.; Jiang, D.; Cai, D.; Levy, J.M.; Cuconati, A.; Block, T.M.; Guo, J.T.; Guo, H. Indoleamine 2,3-dioxygenase mediates the antiviral effect of gamma interferon against hepatitis B virus in human hepatocyte-derived cells (2011), J. Virol., 85, 1048-1057.
[Mouratidis 2010] Mouratidis, P.X.; George, A.J. Transfection of indoleamine 2,3 dioxygenase in primary endothelial cells (2010), Methods Mol. Biol., 616, 149-159.
[Orabona 2011] Orabona, C.; Grohmann, U. Indoleamine 2,3-dioxygenase and regulatory function: tryptophan starvation and beyond (2011), Methods Mol. Biol., 677, 269-280.
[Capece 2010] Capece, L.; Arrar, M.; Roitberg, A.E.; Yeh, S.R.; Marti, M.A.; Estrin, D.A. Substrate stereo-specificity in tryptophan dioxygenase and indoleamine 2,3-dioxygenase (2010), Proteins, 78, 2961-2972.
[Bonda 2010] Bonda, D.J.; Mailankot, M.; Stone, J.G.; Garrett, M.R.; Staniszewska, M.; Castellani, R.J.; Siedlak, S.L.; Zhu, X.; Lee, H.G.; Perry, G.; Nagaraj, R.H.; Smith, M.A. Indoleamine 2,3-dioxygenase and 3-hydroxykynurenine modifications are found in the neuropathology of Alzheimer’s disease (2010), Redox Rep., 15, 161-168.
[Fatokun 2013] Fatokun, A.A.; Hunt, N.H.; Ball, H.J. Indoleamine 2,3-dioxygenase 2 (IDO2) and the kynurenine pathway: characteristics and potential roles in health and disease (2013), Amino Acids, 45, 1319-1329.
[Capece 2011] Capece, L.; Lewis-Ballester, A.; Marti, M.A.; Estrin, D.A.; Yeh, S.R. Molecular basis for the substrate stereoselectivity in tryptophan dioxygenase (2011), Biochemistry, 50, 10910-10918.
[Meininger 2011] Meininger, D.; Zalameda, L.; Liu, Y.; Stepan, L.P.; Borges, L.; McCarter, J.D.; Sutherland, C.L. Purification and kinetic characterization of human indoleamine 2,3-dioxygenases 1 and 2 (IDO1 and IDO2) and discovery of selective IDO1 inhibitors (2011), Biochim. Biophys. Acta, 1814, 1947-1954.
[Huang 2011] Huang, Q.; Zheng, M.; Yang, S.; Kuang, C.; Yu, C.; Yang, Q. Structure-activity relationship and enzyme kinetic studies on 4-aryl-1H-1,2,3-triazoles as indoleamine 2,3-dioxygenase (IDO) inhibitors (2011), Eur. J. Med. Chem., 46, 5680-5687.
[Eleftheriadis 2012] Eleftheriadis, T.; Pissas, G.; Karioti, A.; Antoniadi, G.; Liakopoulos, V.; Dafopoulou, K.; Pournaras, S.; Koukoulis, G.; Stefanidis, I. The indoleamine 2,3-dioxygenase inhibitor 1-methyl-tryptophan suppresses mitochondrial function, induces aerobic glycolysis and decreases interleukin-10 production in human lymphocytes (2012), Immunol. Invest., 41, 507-520.
[Freewan 2013] Freewan, M.; Rees, M.D.; Plaza, T.S.; Glaros, E.; Lim, Y.J.; Wang, X.S.; Yeung, A.W.; Witting, P.K.; Terentis, A.C.; Thomas, S.R. Human indoleamine 2,3-dioxygenase is a catalyst of physiological heme peroxidase reactions: implications for the inhibition of dioxygenase activity by hydrogen peroxide (2013), J. Biol. Chem., 288, 1548-1567.
[Wu 2013] Wu, W.; Nicolazzo, J.A.; Wen, L.; Chung, R.; Stankovic, R.; Bao, S.S.; Lim, C.K.; Brew, B.J.; Cullen, K.M.; Guillemin, G.J. Expression of tryptophan 2,3-dioxygenase and production of kynurenine pathway metabolites in triple transgenic mice and human Alzheimers disease brain (2013), PLoS ONE, 8, e59749.
[Pantouris 2014] Pantouris, G.; Serys, M.; Yuasa, H.J.; Ball, H.J.; Mowat, C.G. Human indoleamine 2,3-dioxygenase-2 has substrate specificity and inhibition characteristics distinct from those of indoleamine 2,3-dioxygenase-1 (2014), Amino Acids, 46, 2155-2163 .
[Kolawole 2015] Kolawole, A.O.; Hixon, B.P.; Dameron, L.S.; Chrisman, I.M.; Smirnov, V.V. Catalytic activity of human indoleamine 2,3-dioxygenase (hIDO1) at low oxygen (2015), Arch. Biochem. Biophys., 570, 47-57 .
[Alvarez 2016] Alvarez, L.; Lewis-Ballester, A.; Roitberg, A.; Estrin, D.A.; Yeh, S.R.; Marti, M.A.; Capece, L. Structural study of a flexible active site loop in human indoleamine 2,3-dioxygenase and its functional implications (2016), Biochemistry, 55, 2785-2793 .
[Nienhaus 2017] Nienhaus, K.; Nickel, E.; Nienhaus, G.U. Substrate binding in human indoleamine 2,3-dioxygenase 1 a spectroscopic analysis (2017), Biochim. Biophys. Acta, 1865, 453-463 .
[Cheng 2014] Cheng, M.F.; Hung, M.S.; Song, J.S.; Lin, S.Y.; Liao, F.Y.; Wu, M.H.; Hsiao, W.; Hsieh, C.L.; Wu, J.S.; Chao, Y.S.; Shih, C.; Wu, S.Y.; Ueng, S.H. Discovery and structure-activity relationships of phenyl benzenesulfonylhydrazides as novel indoleamine 2,3-dioxygenase inhibitors (2014), Bioorg. Med. Chem. Lett., 24, 3403-3406 .
[Tomek 2017] Tomek, P.; Palmer, B.D.; Flanagan, J.U.; Sun, C.; Raven, E.L.; Ching, L.M. Discovery and evaluation of inhibitors to the immunosuppressive enzyme indoleamine 2,3-dioxygenase 1 (IDO1) probing the active site-inhibitor interactions (2017), Eur. J. Med. Chem., 126, 983-996 .
[Eleftheriadis 2015] Eleftheriadis, T.; Pissas, G.; Antoniadi, G.; Liakopoulos, V.; Stefanidis, I. Indoleamine 2,3-dioxygenase depletes tryptophan, activates general control non-derepressible 2 kinase and down-regulates key enzymes involved in fatty acid synthesis in primary human CD4+ T cells (2015), Immunology, 146, 292-300 .
[Eleftheriadis 2016] Eleftheriadis, T.; Pissas, G.; Sounidaki, M.; Tsogka, K.; Antoniadis, N.; Antoniadi, G.; Liakopoulos, V.; Stefanidis, I. Indoleamine 2,3-dioxygenase, by degrading L-tryptophan, enhances carnitine palmitoyltransferaseI activity and fatty acid oxidation, and exerts fatty acid-dependent effects in human alloreactive CD4+ T-cells (2016), Int. J. Mol. Med., 38, 1605-1613 .
[Booth 2015] Booth, E.S.; Basran, J.; Lee, M.; Handa, S.; Raven, E.L. Substrate oxidation by indoleamine 2,3-dioxygenase evidence for a common reaction mechanism (2015), J. Biol. Chem., 290, 30924-30930 .
[Yuasa 2015] Yuasa, H.J.; Ball, H.J. Efficient tryptophan-catabolizing activity is consistently conserved through evolution of TDO enzymes, but not IDO enzymes (2015), J. Exp. Zool. B, 324, 128-140 .
[Wu 2015] Wu, J.S.; Lin, S.Y.; Liao, F.Y.; Hsiao, W.C.; Lee, L.C.; Peng, Y.H.; Hsieh, C.L.; Wu, M.H.; Song, J.S.; Yueh, A.; Chen, C.H.; Yeh, S.H.; Liu, C.Y.; Lin, S.Y.; Yeh, T.K.; Hsu, J.T.; Shih, C.; Ueng, S.H.; Hung, M.S.; Wu, S.Y. Identification of substituted naphthotriazolediones as novel tryptophan 2,3-dioxygenase (TDO) inhibitors through structure-based virtual screening (2015), J. Med. Chem., 58, 7807-7819 .
[Gonzalez Esquivel 2017] Gonzalez Esquivel, D.; Ramirez-Ortega, D.; Pineda, B.; Castro, N.; Rios, C.; Perez de la Cruz, V. Kynurenine pathway metabolites and enzymes involved in redox reactions (2017), Neuropharmacology, 112, 331-345 .
[Yamamoto 2014] Yamamoto, R.; Yamamoto, Y.; Imai, S.; Fukutomi, R.; Ozawa, Y.; Abe, M.; Matuo, Y.; Saito, K. Effects of various phytochemicals on indoleamine 2,3-dioxygenase 1 activity galanal is a novel, competitive inhibitor of the enzyme (2014), PLoS ONE, 9, e88789 .
[Costabile 2017] Costabile, M.; Bassal, N.K.; Gerber, J.P.; Hughes, B.P. Inhibition of indoleamine 2,3-dioxygenase activity by fatty acids and prostaglandins A structure function analysis (2017), Prostaglandins Leukot. Essent. Fatty Acids, 122, 7-15 .
[Markwalder 2017] Markwalder, J.A.; Seitz, S.P.; Blat, Y.; Elkin, L.; Hunt, J.T.; Pabalan, J.G.; Jure-Kunkel, M.N.; Vite, G.D.; Covello, K. Identification and optimization of a novel series of indoleamine 2,3-dioxygenase inhibitors (2017), Bioorg. Med. Chem. Lett., 27, 582-585 .
[Williams 2018] Williams, D.K.; Markwalder, J.A.; Balog, A.J.; Chen, B.; Chen, L.; Donnell, J.; Haque, L.; Hart, A.C.; Mandal, S.K.; Nation, A.; Shan, W.; Vite, G.D.; Covello, K.; Hunt, J.T.; Jure-Kunkel, M.N.; Seitz, S.P. Development of a series of novel o-phenylenediamine-based indoleamine 2,3-dioxygenase 1 (IDO1) inhibitors (2018), Bioorg. Med. Chem. Lett., 28, 732-736 .
[Kong 2020] Kong, K.M.; Zhang, J.W.; Liu, B.Z.; Meng, G.R.; Zhang, Q. Discovery of 5-(pyridin-3-yl)-1H-indole-4,7-diones as indoleamine 2,3-dioxygenase 1 (IDO1) inhibitors (2020), Bioorg. Med. Chem. Lett., 30, 126901 .
[Klar 2020] Klar, R.; Michel, S.; Schell, M.; Hinterwimmer, L.; Zippelius, A.; Jaschinski, F. A highly efficient modality to block the degradation of tryptophan for cancer immunotherapy locked nucleic acid-modified antisense oligonucleotides to inhibit human indoleamine 2,3-dioxygenase 1/tryptophan 2,3-dioxygenase expression (2020), Cancer Immunol. Immunother., 69, 57-67 .
[Kwon 2019] Kwon, M.; Ko, S.K.; Jang, M.; Kim, G.H.; Ryoo, I.J.; Son, S.; Ryu, H.W.; Oh, S.R.; Lee, W.K.; Kim, B.Y.; Jang, J.H.; Ahn, J.S. Inhibitory effects of flavonoids isolated from Sophora flavescens on indoleamine 2,3-dioxygenase 1 activity (2019), J. Enzyme Inhib. Med. Chem., 34, 1481-1488 .
[Roehrig 2019] Roehrig, U.F.; Reynaud, A.; Majjigapu, S.R.; Vogel, P.; Pojer, F.; Zoete, V. Inhibition mechanisms of indoleamine 2,3-dioxygenase 1 (IDO1) (2019), J. Med. Chem., 62, 8784-8795 .
[Bando 2018] Bando, H.; Lee, Y.; Sakaguchi, N.; Pradipta, A.; Ma, J.S.; Tanaka, S.; Cai, Y.; Liu, J.; Shen, J.; Nishikawa, Y.; Sasai, M.; Yamamoto, M. Inducible nitric oxide synthase is a key host factor for Toxoplasma GRA15-dependent disruption of the gamma interferon-induced antiparasitic human response (2018), mBio, 9, e01738-18 .
[Sari 2019] Sari, S.; Tomek, P.; Leung, E.; Reynisson, J. Discovery and characterisation of dual inhibitors of tryptophan 2,3-dioxygenase (TDO2) and indoleamine 2,3-dioxygenase 1 (IDO1) using virtual screening (2019), Molecules, 24, 4346 .
[Dolsak 2021] Dolsak, A.; Gobec, S.; Sova, M. Indoleamine and tryptophan 2,3-dioxygenases as important future therapeutic targets (2021), Pharmacol. Ther., 221, 107746 .